EC 1.14.14.159: dolabradiene monooxygenase (BRENDA)
MetaCyc pathways: dolabralexins biosynthesis

Protein in Zea mays: studied in [Mafu 2018]
Natural substrates and products in Zea mays: 15,16-epoxydolabrene + O2 + [reduced NADPH-hemoprotein reductase] -> 3beta-hydroxy-15,16-epoxydolabrene + H2O + [oxidized NADPH-hemoprotein reductase] (the enzyme is involved in biosynthesis of dolabralexin. It catalyses the epoxidation of dolabradiene at C-16, followed by hydroxylation at C-3) [Mafu 2018]; dolabradiene + O2 + [reduced NADPH-hemoprotein reductase] -> 15,16-epoxydolabrene + H2O + [oxidized NADPH-hemoprotein reductase] (the enzyme is involved in biosynthesis of dolabralexin. It catalyses the epoxidation of dolabradiene at C-16, followed by hydroxylation at C-3) [Mafu 2018]
Substrates and products in Zea mays: 15,16-epoxydolabrene + O2 + [reduced NADPH-hemoprotein reductase] -> 3beta-hydroxy-15,16-epoxydolabrene + H2O + [oxidized NADPH-hemoprotein reductase] (the enzyme catalyses the epoxidation of dolabradiene at C-16, followed by hydroxylation at C-3) [Mafu 2018]; dolabradiene + O2 + [reduced NADPH-hemoprotein reductase] -> 15,16-epoxydolabrene + H2O + [oxidized NADPH-hemoprotein reductase] (the enzyme catalyses the epoxidation of dolabradiene at C-16, followed by hydroxylation at C-3) [Mafu 2018]
Cofactors in Zea mays: cytochrome P-450 (a cytochrome P-450 (heme thiolate) enzyme) [Mafu 2018]
Function in Zea mays: metabolism (the enzyme is involved in biosynthesis of dolabralexin) [Mafu 2018]
Expression in Zea mays: no increase of transcript level after inoculation with live spores of Fusarium verticillioides and Fusarium graminearum [Mafu 2018]; up-regulated (increased transcript levels under abiotic stress condition (root treatments with 1 mM CuSO4)) [Mafu 2018]
Source tissue in Zea mays: root [Mafu 2018]
Cloning in Zea mays: expression in Escherichia coli [Mafu 2018]
Names used in Zea mays: CYP71Z16 [Mafu 2018]

References:
[Mafu 2018] Mafu, S.; Ding, Y.; Murphy, K.M.; Yaacoobi, O.; Addison, J.B.; Wang, Q.; Shen, Z.; Briggs, S.P.; Bohlmann, J.; Castro-Falcon, G.; Hughes, C.C.; Betsiashvili, M.; Huffaker, A.; Schmelz, E.A.; Zerbe, P. Discovery, biosynthesis and stress-related accumulation of dolabradiene-derived defenses in maize (2018), Plant Physiol., 176, 2677-2690 .